MNXR179825: R_R05919_c

Reaction: dolichyl phosphate + (GlcN)1(Ino(acyl)-P)1(Man)1 = (GlcN)1(Ino(acyl)-P)1 + dolichyl beta-D-mannosyl phosphate
Not balanced or not checked.
Compounds:
- dolichyl phosphate (MNXM1107957; chebi:16214), C25H45O4P, charge 0, SMILES CC(C)=CCC/C(C)=C/CC/C(C)=C/CC/C(C)=C\CCC(C)CCOP(=O)(O)O
- (GlcN)1(Ino(acyl)-P)1(Man)1 (MNXM174057; seedM:cpd21600)
- (GlcN)1(Ino(acyl)-P)1 (MNXM174056; seedM:cpd21599)
- dolichyl beta-D-mannosyl phosphate (MNXM733595; chebi:17624), C31H55O9P, charge 0, SMILES CC(C)=CCC/C(C)=C/CC/C(C)=C/CC/C(C)=C\CCC(C)CCOP(=O)(O)O[C@@H]1O[C@H](CO)[C@@H](O)[C@H](O)[C@@H]1O

The same reaction in each source database:
- ModelSEED rxn31481 (R_R05919_c): Dolichyl phosphate D-mannose + (GlcN)1(Ino(acyl)-P)1 = Dolichyl phosphate + (GlcN)1(Ino(acyl)-P)1(Man)1
